Ephedrine
KEGG compound C01575
Also called: (-)-(1R,2S)-Ephedrine; (1R,2S)-1-Phenyl-1-hydroxy-2-methylaminopropane; (-)-Ephedrine; L-Ephedrine

Properties
Formula: C10H15NO
Exact mass: 165.1154
Mol weight: 165.23

Reactions
Ephedrine + NAD+ <=> (R)-2-Methylimino-1-phenylpropan-1-ol + NADH + H+ (R03614, EC 1.5.1.18)
(-)-Norephedrine + S-Adenosyl-L-methionine <=> Ephedrine + S-Adenosyl-L-homocysteine (R08467, EC 2.1.1.-)
Ephedrine + NAD+ <=> (S)-2-Methylamino-1-phenylpropan-1-one + NADH + H+ (R12560, EC 1.1.1.423)

Pathways
Biosynthesis of various alkaloids (map00996)
Biosynthesis of alkaloids derived from shikimate pathway (map01063)
Metabolic pathways (map01100)
Biosynthesis of secondary metabolites (map01110)

Classification
Phytochemical compounds > Alkaloids > Alkaloids derived by amination reactions > Phenylalanine derived alkaloids
Secondary metabolites in pathway maps [br08011.html] > Biosynthetic pathways and modules of secondary metabolites

Comment
Same as: D00124

Cross-references
CAS: 299-42-3
PubChem: 4732
ChEBI: 15407
KNApSAcK: C00001409
J-GLOBAL: J9.314I
